Romo1 (MGI:MGI:1914317)
Organism: Mus musculus
Type: Gene Ontology causal activity model

Annotated activities:
- Romo1 has no recorded molecular function [GO_REF:0000015]
Other statements:
- Romo1 (located in mitochondrion (part of brain)) [PMID 14651853]
- Romo1 (located in mitochondrion (part of heart)) [PMID 14651853]
- Romo1 (located in mitochondrion (part of liver)) [PMID 14651853]
- Romo1 (located in mitochondrion (part of metanephros)) [PMID 14651853]
- Romo1 (located in mitochondrion) [PMID 18614015]